(R)-pantothenate biosynthesis in Ralstonia nicotianae (strain ATCC BAA-1114 / GMI1000) (Ralstonia solanacearum)

Class: Cofactor biosynthesis

Sub-pathway: (R)-pantoate from 3-methyl-2-oxobutanoate
Step 1 of 2: 3-methyl-2-oxobutanoate hydroxymethyltransferase, gene panB (RSc2630), UniProt Q8XW45, EC 2.1.2.11
  (6R)-5,10-methylene-5,6,7,8-tetrahydrofolate + 3-methyl-2-oxobutanoate + H2O = 2-dehydropantoate + (6S)-5,6,7,8-tetrahydrofolate [RHEA:11824]
  Cofactors: Mg(2+)
  Location: Cytoplasm
  Evidence for the pathway: by sequence model

Sub-pathway: beta-alanine from L-aspartate
Step 1 of 1: Aspartate 1-decarboxylase, gene panD (RSc2731), UniProt Q8XVU6, EC 4.1.1.11
  L-aspartate + H(+) = beta-alanine + CO2 [RHEA:19497]
  Cofactors: pyruvate
  Location: Cytoplasm
  Evidence for the pathway: by sequence model

Sub-pathway: (R)-pantothenate from (R)-pantoate and beta-alanine
Step 1 of 1: Pantothenate synthetase, gene panC (RSc2387), UniProt Q8XWT3, EC 6.3.2.1
  (R)-pantoate + beta-alanine + ATP = (R)-pantothenate + AMP + diphosphate + H(+) [RHEA:10912]
  Location: Cytoplasm
  Function: Catalyzes the condensation of pantoate with beta-alanine in an ATP-dependent reaction via a pantoyl-adenylate intermediate.
  Evidence for the pathway: by sequence model
